HTH-type transcriptional repressor NemR (nemR, b1649, UniProt P67430)

Organism: Escherichia coli K-12 MG1655
General function: transcription, DNA-templated
Specific function: Represses the transcription of the nemRA operon by binding to the nemR box.

Gene Ontology
Function: DNA binding; negative regulation of transcription, DNA-templated; sequence-specific DNA binding transcription factor activity; transcription, DNA-templated